Reaction: alpha-D-Ribose 1-phosphate <-> alpha-D-Ribose 5-phosphate (SABIO-RK)

Homo sapiens: phosphoglucomutase (EC 5.4.2.2).
  - alpha-D-Ribose 1-phosphate => alpha-D-Ribose 5-phosphate; rate law Competitive inhibition; pH 7.6, 37 °C; Ki(alpha-D-Glucose 1-phosphate) 0.0039 M
Homo sapiens: phosphoglucomutase (EC 5.4.2.2), PGM1 (P36871). Source: A kinetic study of the isozymes determined by the three human phosphoglucomutase loci PGM1, PGM2, and PGM3 (PMID 4829444).
  - alpha-D-Ribose 1-phosphate => alpha-D-Ribose 5-phosphate; tissue erythrocyte; inhibited by alpha-D-Glucose 1-phosphate; rate law Competitive inhibition; pH 7.6, 37 °C; Ki(alpha-D-Glucose 1-phosphate) 3.8e-05 M
Homo sapiens: phosphopentomutase (EC 5.4.2.7).
  - alpha-D-Ribose 1-phosphate => alpha-D-Ribose 5-phosphate; pH 7.6, 37 °C; Km(alpha-D-Ribose 1-phosphate) 0.00013 M, concentration(alpha-D-Glucose 1,6-bisphosphate) 0.00019 M
Homo sapiens: phosphopentomutase (EC 5.4.2.7), PGM1 (P36871). Source: A kinetic study of the isozymes determined by the three human phosphoglucomutase loci PGM1, PGM2, and PGM3 (PMID 4829444).
  - alpha-D-Ribose 1-phosphate => alpha-D-Ribose 5-phosphate; tissue erythrocyte; pH 7.6, 37 °C; Km(alpha-D-Ribose 1-phosphate) 0.012 M
  - alpha-D-Ribose 1-phosphate => alpha-D-Ribose 5-phosphate; tissue erythrocyte; cofactor alpha-D-Glucose 1,6-bisphosphate; pH 7.6, 37 °C; Km(alpha-D-Ribose 1-phosphate) 0.011 M, concentration(alpha-D-Glucose 1,6-bisphosphate) 0.00019 M
Homo sapiens: phosphopentomutase (EC 5.4.2.7), PGM2 (Q96G03). Source: A kinetic study of the isozymes determined by the three human phosphoglucomutase loci PGM1, PGM2, and PGM3 (PMID 4829444).
  - alpha-D-Ribose 1-phosphate => alpha-D-Ribose 5-phosphate; tissue erythrocyte; pH 7.6, 37 °C; Km(alpha-D-Ribose 1-phosphate) 0.00012 M
  - alpha-D-Ribose 1-phosphate => alpha-D-Ribose 5-phosphate; tissue erythrocyte; cofactor alpha-D-Glucose 1,6-bisphosphate; pH 7.6, 37 °C; Km(alpha-D-Ribose 1-phosphate) 0.00015 M, concentration(alpha-D-Glucose 1,6-bisphosphate) 0.00034 M
Saccharomyces cerevisiae: phosphopentomutase (EC 5.4.2.7), PRM15 (Q03262). Source: Molecular characterization reveals that YMR278w encoded protein is environmental stress response homologue of Saccharomyces cerevisiae PGM2 (PMID 18042468).
  - alpha-D-Ribose 1-phosphate => alpha-D-Ribose 5-phosphate; cofactor Mg2+; specific enz. activity 3.448e-05 ± 1.5e-07 mol s^-1 g^-1, concentration(Mg2+) 0.0005 M, concentration(alpha-D-Ribose 1-phosphate) 0.002 M
  - alpha-D-Ribose 1-phosphate => alpha-D-Ribose 5-phosphate; cofactor Mg2+; specific enz. activity 3.217e-05 ± 1.333e-07 mol s^-1 g^-1, concentration(Mg2+) 0.0005 M, concentration(alpha-D-Ribose 1-phosphate) 0.002 M